Reaction catalysed:
- 3-phenylpyruvate + L-glutamine = 2-oxoglutaramate + L-phenylalanine
Rhea reactions: 3-phenylpyruvate + L-glutamine = 2-oxoglutaramate + L-phenylalanine (RHEA:17593)
Cofactors recorded on its proteins: pyridoxal 5'-phosphate (4)
Pathways recorded on its proteins:
- Amino-acid degradation; L-kynurenine degradation; kynurenate from L-kynurenine (4)

Swiss-Prot proteins (4 in 4 organisms):
- Dictyostelium discoideum (Social amoeba): ccbl (Q54KM6)
- Homo sapiens (Human): KYAT1 (Q16773)
- Mus musculus (Mouse): Kyat1 (Q8BTY1)
- Rattus norvegicus (Rat): Kyat1 (Q08415)

This is EC 2.6.1.64, glutamine--phenylpyruvate transaminase.
Other names: glutamine--phenylpyruvate aminotransferase; glutamine transaminase K
Class: Transferases (EC 2.-.-.-) > Transferring nitrogenous groups (EC 2.6.-.-) > Transaminases (EC 2.6.1.-)
Comments:
- L-methionine, L-histidine and L-tyrosine can act as donors.
- Has little activity on pyruvate and glyoxylate (cf. EC 2.6.1.15).
